bicalutamide
organism not stated, Comparative Toxicogenomics Database, MeSH C053541

Bicalutamide results in decreased activity of protein:
- AR (PMID 17526768)

Bicalutamide results in increased expression of mRNA:
- PTEN (PMID 20729295)

Interactions in context:
- AR protein mutant form results in decreased susceptibility to bicalutamide (PMID 28757136)
- bicalutamide binds to and results in decreased activity of AR protein (PMID 15754350, 17189428, 18475288)
- bicalutamide binds to and results in increased activity of AR protein (PMID 21936524)
- bicalutamide inhibits the reaction [Dihydrotestosterone binds to AR protein] (PMID 21036700)
- bicalutamide inhibits the reaction [Testosterone binds to AR protein] (PMID 21036700)
- [bicalutamide co-treated with Resveratrol] results in increased expression of PTEN mRNA (PMID 20729295)
